iCN718: Propanoate metabolism
Organism: Acinetobacter baumannii AYE
11 reactions and 25 genes.

1. Acetolactate decarboxylase, EC 4.1.1.5
   (S)-2-Acetolactate + H+ => R Acetoin C4H8O2 + CO2  (cytosol)
   Genes: ABAYE_RS09025

2. FACT
   2-Oxobutanoate + CoA <=> Formate + 2 Propanoyl-CoA  (cytosol)

3. Phosphate acetyltransferase, EC 2.3.1.8, 2.3.1.222
   Phosphate + Propanoyl-CoA <=> CoA + Propanoyl phosphate  (cytosol)
   Genes: ABAYE_RS06135 or ABAYE_RS16335

4. Propionate kinase, EC 2.7.2.15
   ADP C10H12N5O10P2 + Propanoyl phosphate <=> ATP C10H12N5O13P3 + Propionate (n-C3:0)  (cytosol)
   Genes: ABAYE_RS16330

5. APAT_1
   ATP C10H12N5O13P3 + Propionate (n-C3:0) <=> Propionyladenylate + Diphosphate  (cytosol)
   Genes: ABAYE_RS01415 or ABAYE_RS07465 or ABAYE_RS18700

6. PACPT_1
   CoA + Propionyladenylate <=> AMP C10H12N5O7P + H+ + Propanoyl-CoA  (cytosol)
   Genes: ABAYE_RS01415 or ABAYE_RS07465 or ABAYE_RS18700

7. 2-methylcitrate synthase, EC 2.3.3.5
   H2O + Oxaloacetate + Propanoyl-CoA => 2-Methylcitrate + CoA + H+  (cytosol)
   Genes: ABAYE_RS18815

8. Propionyl-CoA carboxylase, EC 6.4.1.3
   ATP C10H12N5O13P3 + Bicarbonate + Propanoyl-CoA <=> ADP C10H12N5O10P2 + H+ + (S)-Methylmalonyl-CoA + Phosphate  (cytosol)
   Genes: ABAYE_RS02945

9. PPNDH2
   FAD + Propanoyl-CoA <=> FADH2 + Propenoyl-CoA  (cytosol)
   Genes: ABAYE_RS06910 or ABAYE_RS18710

10. 3-Hydroxypropionyl-CoA hydro-lyase, EC 4.2.1.17, 4.2.1.116
   3-Hydroxypropionyl-CoA <=> H2O + Propenoyl-CoA  (cytosol)
   Genes: ABAYE_RS02955 or ABAYE_RS05085 or ABAYE_RS10550 or ABAYE_RS11580 or ABAYE_RS11650 or ABAYE_RS11685 or ABAYE_RS11945 or ABAYE_RS11950 or ABAYE_RS13155 or ABAYE_RS14225 or ABAYE_RS15890 or ABAYE_RS18685 or ABAYE_RS18690 or ABAYE_RS17245

11. (S)-Methylmalonate semialdehyde:NAD+ oxidoreductase (CoA-propanoylating), EC 1.2.1.27
   CoA + (S)-Methylmalonate semialdehyde + NAD+ => CO2 + NADH + Propanoyl-CoA  (cytosol)
   Genes: ABAYE_RS06910 or ABAYE_RS18710

Genes: ABAYE_RS16330, ABAYE_RS06135, ABAYE_RS16335, ABAYE_RS18815, ABAYE_RS09025, ABAYE_RS02945, ABAYE_RS06910, ABAYE_RS18710, ABAYE_RS01415, ABAYE_RS07465, ABAYE_RS18700, ABAYE_RS02955, ABAYE_RS05085, ABAYE_RS10550, ABAYE_RS11580, ABAYE_RS11650, ABAYE_RS11685, ABAYE_RS11945, ABAYE_RS11950, ABAYE_RS13155, ABAYE_RS14225, ABAYE_RS15890, ABAYE_RS18685, ABAYE_RS18690, ABAYE_RS17245